Organism: Escherichia coli K-12 MG1655
Source: ECMDB

Reactions of these enzymes among the pathway's metabolites
1. Adenosine diphosphate + Phosphate + 4 Hydrogen ion + ADP <=> Water + 3 Hydrogen ion + Adenosine triphosphate; enzyme: ATP synthase epsilon chain (atpC), ATP synthase gamma chain (atpG), ATP synthase subunit a (atpB), ATP synthase subunit alpha (atpA), ATP synthase subunit b (atpF), ATP synthase subunit beta (atpD), ATP synthase subunit c (atpE), ATP synthase subunit delta (atpH)
2. Adenosine diphosphate + Phosphate + 4 Hydrogen Ion <=> Water + 3 Hydrogen Ion + Adenosine triphosphate; enzyme: ATP synthase epsilon chain (atpC), ATP synthase gamma chain (atpG), ATP synthase subunit a (atpB), ATP synthase subunit alpha (atpA), ATP synthase subunit b (atpF), ATP synthase subunit beta (atpD), ATP synthase subunit c (atpE), ATP synthase subunit delta (atpH)
3. Adenosine monophosphate => Adenosine triphosphate + Adenosine diphosphate + ADP; enzyme: Adenylate kinase (adk)
4. Adenosine monophosphate => Adenosine triphosphate + Adenosine diphosphate; enzyme: Adenylate kinase (adk)
5. Guanosine diphosphate + Adenosine triphosphate => Adenosine diphosphate + Guanosine triphosphate; enzyme: Nucleoside diphosphate kinase (ndk)
6. Adenosine triphosphate + dGDP <=> ADP + dGTP (R01857; PMID 21988831); enzyme: Adenylate kinase (adk), Nucleoside diphosphate kinase (ndk)
7. Adenosine triphosphate + dADP <=> ADP + dATP (R01137; PMID 21988831); enzyme: Adenylate kinase (adk), Nucleoside diphosphate kinase (ndk)
8. FAICAR <=> Inosinic acid + Water (PW_R003422); enzyme: Bifunctional purine biosynthesis protein purH (purH)
9. Guanosine triphosphate + Inosinic acid + L-Aspartic acid => Guanosine diphosphate + Phosphate + Adenylsuccinic acid; enzyme: Adenylosuccinate synthetase (purA)
10. Adenylsuccinic acid => Fumaric acid + Adenosine monophosphate; enzyme: Adenylosuccinate lyase (purB)
11. Inosinic acid + NAD + Water => NADH + Hydrogen Ion + Xanthylic acid; enzyme: Inosine-5'-monophosphate dehydrogenase (guaB)
12. Guanosine monophosphate + Adenosine triphosphate => Adenosine diphosphate + Guanosine diphosphate; enzyme: Guanylate kinase (gmk)
13. dGDP + Adenosine triphosphate => Adenosine diphosphate + dGTP + ADP; enzyme: Nucleoside diphosphate kinase (ndk)
14. dADP + Adenosine triphosphate => Adenosine diphosphate + dATP + ADP; enzyme: Nucleoside diphosphate kinase (ndk)
15. dGDP + Adenosine triphosphate => Adenosine diphosphate + dGTP; enzyme: Nucleoside diphosphate kinase (ndk)
16. dADP + Adenosine triphosphate => Adenosine diphosphate + dATP; enzyme: Nucleoside diphosphate kinase (ndk)
17. 5-Phosphoribosylamine + Glycine + Adenosine triphosphate => N1-(5-phospho-β-D-ribosyl)glycinamide + Phosphate + Adenosine diphosphate + Hydrogen ion + ADP; enzyme: Phosphoribosylamine--glycine ligase (purD)
18. 5-Phosphoribosylamine + Glycine + Adenosine triphosphate => N1-(5-phospho-β-D-ribosyl)glycinamide + Phosphate + Adenosine diphosphate + Hydrogen Ion; enzyme: Phosphoribosylamine--glycine ligase (purD)
19. 2-(Formamido)-N1-(5-phospho-D-ribosyl)acetamidine + Adenosine triphosphate => 5-Aminoimidazole ribonucleotide + Phosphate + Adenosine diphosphate + Hydrogen Ion; enzyme: Phosphoribosylformylglycinamidine cyclo-ligase (purM)
20. 5-Aminoimidazole ribonucleotide + Hydrogen carbonate + Adenosine triphosphate => N5-Carboxyaminoimidazole ribonucleotide + Adenosine diphosphate + Phosphate + 2 Hydrogen ion + ADP; enzyme: Phosphoribosylaminoimidazole carboxylase ATPase subunit (purK)
21. N5-Carboxyaminoimidazole ribonucleotide => 5-amino-1-(5-phospho-D-ribosyl)imidazole-4-carboxylate; enzyme: Phosphoribosylaminoimidazole carboxylase catalytic subunit (purE)
22. 5-Amino-1-(5-phospho-D-ribosyl)imidazole-4-carboxylate + L-Aspartic acid + Adenosine triphosphate => SAICAR + Phosphate + Adenosine diphosphate + Hydrogen ion + ADP; enzyme: Phosphoribosylaminoimidazole-succinocarboxamide synthase (purC)
23. SAICAR <=> Fumaric acid + AICAR (R04559); enzyme: Adenylosuccinate lyase (purB)
24. 5-amino-1-(5-phospho-D-ribosyl)imidazole-4-carboxylate + L-Aspartic acid + Adenosine triphosphate => SAICAR + Phosphate + Adenosine diphosphate + Hydrogen Ion; enzyme: Phosphoribosylaminoimidazole-succinocarboxamide synthase (purC)
25. 5-Aminoimidazole ribonucleotide + Hydrogen carbonate + Adenosine triphosphate => N5-Carboxyaminoimidazole ribonucleotide + Adenosine diphosphate + Phosphate + 2 Hydrogen Ion; enzyme: Phosphoribosylaminoimidazole carboxylase ATPase subunit (purK)

Proteins
ATP synthase epsilon chain (atpC, b3731, P0A6E6); ATP synthase gamma chain (atpG, b3733, P0ABA6); ATP synthase subunit a (atpB, b3738, P0AB98); ATP synthase subunit alpha (atpA, b3734, P0ABB0); ATP synthase subunit b (atpF, b3736, P0ABA0); ATP synthase subunit beta (atpD, b3732, P0ABB4); ATP synthase subunit c (atpE, b3737, P68699); ATP synthase subunit delta (atpH, b3735, P0ABA4); Adenylate kinase (adk, b0474, P69441); Adenylosuccinate lyase (purB, b1131, P0AB89); Adenylosuccinate synthetase (purA, b4177, P0A7D4); Amidophosphoribosyltransferase (purF, b2312, P0AG16); Anaerobic ribonucleoside-triphosphate reductase (nrdD, b4238, P28903); Bifunctional purine biosynthesis protein purH (purH, b4006, P15639); Cob(I)yrinic acid a,c-diamide adenosyltransferase (btuR, b1270, P0A9H5); GMP synthase [glutamine-hydrolyzing] (guaA, b2507, P04079); Guanylate kinase (gmk, b3648, P60546); Inosine-5'-monophosphate dehydrogenase (guaB, b2508, P0ADG7); Nucleoside diphosphate kinase (ndk, b2518, P0A763); Phosphoribosylamine--glycine ligase (purD, b4005, P15640); Phosphoribosylaminoimidazole carboxylase ATPase subunit (purK, b0522, P09029); Phosphoribosylaminoimidazole carboxylase catalytic subunit (purE, b0523, P0AG18); Phosphoribosylaminoimidazole-succinocarboxamide synthase (purC, b2476, P0A7D7); Phosphoribosylformylglycinamidine cyclo-ligase (purM, b2499, P08178); Phosphoribosylformylglycinamidine synthase (purL, b2557, P15254); Phosphoribosylglycinamide formyltransferase 2 (purT, b1849, P33221); Ribonucleoside-diphosphate reductase 1 subunit beta (nrdB, b2235, P69924); Ribonucleoside-diphosphate reductase 2 subunit alpha (nrdE, b2675, P39452); Ribonucleoside-diphosphate reductase 2 subunit beta (nrdF, b2676, P37146)

Metabolites
1-Methylhistidine; 2-(Formamido)-N1-(5-phospho-D-ribosyl)acetamidine; 5'-Phosphoribosyl-N-formylglycineamide; 5-Amino-1-(5-phospho-D-ribosyl)imidazole-4-carboxylate; 5-Aminoimidazole ribonucleotide; 5-Phosphoribosylamine; ADP; AICAR; Adenosine monophosphate; Adenosine triphosphate; Adenylsuccinic acid; Coenzyme A; FAICAR; Formic acid; Fumaric acid; Glycine; Guanosine diphosphate; Guanosine monophosphate; Guanosine triphosphate; Hydrogen carbonate; Hydrogen ion; Inosinic acid; Itaconic acid; L-Aspartic acid; L-Glutamate; L-Glutamine; Magnesium; N1-(5-phospho-β-D-ribosyl)glycinamide; N10-Formyl-THF; N5-Carboxyaminoimidazole ribonucleotide; NAD; NADH; Phosphate; Phosphoribosyl pyrophosphate; Potassium; Pyrophosphate; SAICAR; Thymidine 5'-triphosphate; Triphosphate; Water; Xanthylic acid; Zinc; dADP; dATP; dGDP; dGTP; tetrahydropteroyl mono-L-glutamate; vitamin B12

Pathway: purine nucleotides de novo biosynthesis (PW000910)